MNXR197204: reaction in the MetaNetX namespace

Reaction: a beta-D-GlcNAc-(1->4)-N-acetyl-1,6-anhydromuramoyl-pentapeptide (MNXM148264) + a lipid II (MNXM163519) = a nascent peptidoglycan dimer (generic) (MNXM1563022)
Not balanced or not checked.
Compounds:
- a beta-D-GlcNAc-(1->4)-N-acetyl-1,6-anhydromuramoyl-pentapeptide (MNXM148264; metacycM:GlcNAc-1-6-anhydro-MurNAc-pentapeptide), C39H62N8O19*, charge -1, SMILES [*]C([NH3+])CCC[C@H](NC(=O)CC[C@@H](NC(=O)[C@H](C)NC(=O)[C@@H](C)O[C@H]1[C@H](O[C@@H]2O[C@H](CO)[C@@H](O)[C@H](O)[C@H]2NC(C)=O)C2COC(O2)[C@@H]1NC(C)=O)C(=O)[O-])C(=O)N[C@H](C)C(=O)N[C@H](C)C(=O)[O-]
- a lipid II (MNXM163519; metacycM:NAcMur-Peptide-NAcGlc-Undecaprenols), C94H152N8O26P2*, charge -3, SMILES [*]C([NH3+])CCC[C@H](NC(=O)CC[C@@H](NC(=O)[C@H](C)NC(=O)[C@@H](C)O[C@@H]1[C@@H](NC(C)=O)[C@@H](OP(=O)([O-])OP(=O)([O-])OC/C=C(/C)CC/C=C(/C)CC/C=C(/C)CC/C=C(/C)CC/C=C(/C)CC/C=C(/C)CC/C=C(/C)CC/C=C(/C)CC/C=C(\C)CC/C=C(\C)CCC=C(C)C)O[C@H](CO)[C@H]1O[C@@H]1O[C@H](CO)[C@@H](O)[C@H](O)[C@H]1NC(C)=O)C(=O)[O-])C(=O)N[C@H](C)C(=O)N[C@H](C)C(=O)[O-]
- a nascent peptidoglycan dimer (generic) (MNXM1563022; metacycM:Nascent-peptidoglycan-dimer), C133H214N16O45P2*2, charge -4, SMILES [*]C([NH3+])CCC[C@H](NC(=O)CC[C@@H](NC(=O)[C@H](C)NC(=O)[C@@H](C)O[C@@H]1[C@@H](NC(C)=O)[C@@H](OP(=O)([O-])OP(=O)([O-])OC/C=C(/C)CC/C=C(/C)CC/C=C(/C)CC/C=C(/C)CC/C=C(/C)CC/C=C(/C)CC/C=C(/C)CC/C=C(/C)CC/C=C(\C)CC/C=C(\C)CCC=C(C)C)O[C@H](CO)[C@H]1O[C@@H]1O[C@H](CO)[C@@H](O[C@@H]2O[C@H](CO)[C@@H](O[C@@H]3O[C@H](CO)[C@@H](O)[C@H](O)[C@H]3NC(C)=O)[C@H](O[C@H](C)C(=O)N[C@@H](C)C(=O)N[C@H](CCC(=O)N[C@@H](CCCC([*])[NH3+])C(=O)N[C@H](C)C(=O)N[C@H](C)C(=O)[O-])C(=O)[O-])[C@H]2NC(C)=O)[C@H](O)[C@H]1NC(C)=O)C(=O)[O-])C(=O)N[C@H](C)C(=O)N[C@H](C)C(=O)[O-]
EC numbers: 4.2.2.f

The same reaction in each source database:
- MetaCyc RXN0-5190: a nascent peptidoglycan dimer (generic) => a beta-D-GlcNAc-(1->4)-N-acetyl-1,6-anhydromuramoyl-pentapeptide + a lipid II
